Cytochrome P450 4F22 (gene CYP4F22, UniProt Q6NT55, HMDBP08640)

Organism: Homo sapiens
EC: 1.14.14.177
Location: Peripheral membrane protein; Peripheral membrane protein; Endoplasmic reticulum membrane; Microsome membrane
General function: Involved in monooxygenase activity
Domains: p450 (PF00067)

Reactions
reaction R03866 (experimental data)
reaction R07041 (experimental data)

Associated metabolites
Heme; Leukotriene B4; NADPH; Hydrogen Ion; Oxygen; 20-Hydroxy-leukotriene B4; NADP; Water; Arachidonic acid; 20-Hydroxyeicosatetraenoic acid

Pathways
Arachidonic acid metabolism (map00590)

Gene Ontology
Cellular component: endoplasmic reticulum membrane
Function: cation binding; heme binding; monooxygenase activity; iron ion binding; electron carrier activity; oxidoreductase activity; ion binding; transition metal ion binding; metal ion binding; binding; catalytic activity
Molecular function: oxidoreductase activity, acting on paired donors, with incorporation or reduction of molecular oxygen; heme binding; monooxygenase activity; iron ion binding; electron carrier activity
Process: metabolic process; oxidation reduction

References
PMID 14702039, PMID 15489334, PMID 16436457